Cdk2: innate immunity interactions
Curated in InnateDB. Organism: Mus musculus.

- Cdkn1a interacts with Cdk2 (physical association). coimmunoprecipitation, PMID 10348346; coimmunoprecipitation, myoblast, myoblast cell line, PMID 16982699; affinity chromatography technology, PMID 18729080; affinity chromatography technology, PMID 12970760; affinity chromatography technology, PMID 18356301; affinity chromatography technology, PMID 9488036; affinity chromatography technology, PMID 15155733
- Tbx5 interacts with Cdk2 (physical association; Cdk2 dna). chromatin immunoprecipitation assay, heart ventricle, PMID 24858909